Ankrah2021 - Genome scale metabolic model of Drosophila gut microbe Acetobacter tropicalis (BioModels MODEL2002040004): Glycerophospholipid Metabolism
Organism: Acetobacter tropicalis
4 reactions and 1 gene.

1. Cyclopropane fatty acid synthase (Phosphatidylethanolamine, n-C16:0) (CFAS160E), EC 2.1.1.79
   2 S-Adenosyl-L-methionine + phosphatidylethanolamine (dihexadec-9enoyl, n-C16:1) → 2 S-Adenosyl-L-homocysteine + cyclopropane phosphatidylethanolamine (dihexadec-9,10-cyclo-anoyl, n-C16:0 cyclo) + 2 H+  (cytoplasm)
   Genes: AtDm6_0473

2. Cyclopropane fatty acid synthase (Phosphatidylglycerol, n-C16:0) (CFAS160G), EC 2.1.1.79
   2 S-Adenosyl-L-methionine + Phosphatidylglycerol (dihexadec-9-enoyl, n-C16:1) → 2 S-Adenosyl-L-homocysteine + Cyclopropane phosphatidylglycerol (dihexadec-9,10-cyclo-anoyl, n-C16:0 cyclo) + 2 H+  (cytoplasm)
   Genes: AtDm6_0473

3. Cyclopropane fatty acid synthase (Phosphatidylethanolamine, n-C18:0) (CFAS180E), EC 2.1.1.79
   2 S-Adenosyl-L-methionine + phosphatidylethanolamine (dioctadec-11-enoyl, n-C18:1) → 2 S-Adenosyl-L-homocysteine + Cyclopropane phosphatidylethanolamine (dioctadec-11,12-cyclo-anoyl, n-C18:0 cyclo) + 2 H+  (cytoplasm)
   Genes: AtDm6_0473

4. Cyclopropane fatty acid synthase (Phosphatidylglycerol, n-C18:0) (CFAS180G), EC 2.1.1.79
   2 S-Adenosyl-L-methionine + Phosphatidylglycerol (dioctadec-11-enoyl, n-C18:1) → 2 S-Adenosyl-L-homocysteine + Cyclopropane phosphatidylglycerol (dioctadec-11,12-cyclo-anoyl, n-C18:0 cyclo) + 2 H+  (cytoplasm)
   Genes: AtDm6_0473